NID2 (Homo sapiens): relations recorded in Comparative Toxicogenomics Database
Pathway Commons computed the links between genes from records about chemicals. Many just mean that two genes share a chemical or a treatment in the cited papers.

NID2 has its expression controlled by PPARA [PMID 19710929].
NID2 is affected by 4,4'-sulfonyldiphenol [PMID 30616060, 30951980, 34186270]; 6alpha-methylprednisolone [PMID 19192274]; 8-Br-cAMP [PMID 20147733]; Aflatoxin B2 alpha [PMID 30157460]; Bisphenol B [PMID 34186270]; Licochalcone B [PMID 33647349]; N(alpha)-methyl-L-tryptophan [PMID 31054353]; Resveratrol [PMID 24802182]; Salinomycin [PMID 19682730]; Selenium [PMID 19244175]; aflatoxin B1 [PMID 30157460]; aldehyde [PMID 25014914]; aristolochic acid A [PMID 33212167]; arsenite(3-) [PMID 23974009]; atrazine [PMID 18585445]; azathioprine [PMID 19192274]; benzo[a]pyrene [PMID 27901495, 30157460]; bisphenol A [PMID 29275510, 30951980, 31601247, 32156529, 34186270, 37567409]; butanal [PMID 26079696]; cadmium dichloride [PMID 26472689]; calcitriol [PMID 16002434]; doxorubicin [PMID 29803840]; fulvestrant [PMID 31601247]; ivermectin [PMID 32959892]; methotrexate [PMID 19192274].
NID2 is affected by paracetamol [PMID 26690555]; pentanal [PMID 26079696]; pirinixic acid [PMID 19710929]; piroxicam [PMID 19192274]; prednisolone [PMID 19192274]; propanal [PMID 26079696]; silicon dioxide [PMID 25895662]; sunitinib [PMID 31533062]; tebuconazole [PMID 30458266]; temozolomide [PMID 31758290]; trichostatin A [PMID 15901671, 24935251]; troglitazone [PMID 19140230, 21515302]; valproic acid [PMID 15901671, 19101580, 19136453, 24935251, 25979313]; zoledronic acid [PMID 24714768].